Relations of Homo sapiens 4-methylpyridine-3-sulfonic acid in Recon X, through Pathway Commons
The pairs below are inferred automatically from reactions and complexes. Any citations are for those, not for the pair itself.

4-methylpyridine-3-sulfonic acid is produced from S-adenosyl-L-methionine [PMID 6884990, 12810727].